Pathway figure: Physiological, biochemical and transcriptomic analyses reveal the mechanism of variation in color traits in Panax japonicus fruits
Paper: Physiological, biochemical and transcriptomic analyses reveal the mechanism of variation in color traits in Panax japonicus fruits. Xi Lun Huang, et al. Sci Rep. 2025;15(NA). PMC12015408, F9

Caption: KEGG enrichment of candidate differential genes in flavonoid biosynthesis pathway
